Relations of Homo sapiens C9 in Comparative Toxicogenomics Database, through Pathway Commons
This database curates links between chemicals and genes. Its gene-to-gene pairs are inferred by rule, often only because both genes are linked to the same chemical, so the cited papers may not show a direct effect.

C9 has its state changed by ATOX1 [PMID 23896426, 32278528]; ATP7A [PMID 11350187, 14985339, 15467011, 15923132, 21336677, 23345593 and 5 more]; ATP7B [PMID 16549536, 23896426, 24368744, 24522273, 32278528]; CLDN3 [PMID 23053666, 23896426]; CLDN4 [PMID 23053666, 23896426]; CR1 [PMID 9250166]; MTHFR [PMID 23896426, 24583748]; SCO1 [PMID 21563821, 23896426]; SCO2 [PMID 21563821, 23345593, 23896426]; SELENBP1 [PMID 23720494, 23896426]; SLC31A1 [PMID 23896426, 25594011, 32278528]; SLC31A2 [PMID 23896426, 24522273]; SLC8A1 [PMID 10329968, 23896426]; SMIM1 [PMID 23720494, 23896426].
C9 is affected by 1-naphthyl isothiocyanate [PMID 27344345]; 3'-amino-3'-deoxy-N(6),N(6)-dimethyladenosine; Aflatoxin B2 alpha [PMID 30157460]; Arsenic [PMID 28793237]; Copper; Gold [PMID 36057382]; N-Nitrosopyrrolidine [PMID 32234424]; O-methyleugenol [PMID 32234424]; aflatoxin B1 [PMID 19770486, 27153756]; benzo[a]pyrene [PMID 27901495, 30157460, 32234424]; benzo[e]pyrene [PMID 30157460]; bisphenol A [PMID 33376534]; bosentan [PMID 29761207]; cyclosporin A [PMID 27989131]; dimethylarsinic acid [PMID 28793237]; disodium selenite [PMID 18175754]; fulvestrant [PMID 31601247]; methapyrilene [PMID 30157460]; nickel atom; ochratoxin A [PMID 22124623]; olanzapine [PMID 25821032]; perfluorononanoic acid [PMID 21984479, 32588087]; perfluorooctanoic acid [PMID 18467677, 19162173, 20936131, 25868421]; phenobarbital [PMID 19084549, 19482888, 23091169]; tebuconazole [PMID 30458266].
C9 is affected by valproic acid [PMID 15901671, 29154799].
C9 is in a complex with C5.